Relations of Homo sapiens FDFT1 in PANTHER, through Pathway Commons
These relations were computed from reaction records, so a cited paper may support only one of the underlying steps.

FDFT1 catalyses a step that follows the step catalysed by FDPS [PMID 7295734, 7864626, 9741684, 10026212, 10896663, 16684881].